L-1,2-propanediol dehydrogenase / glycerol dehydrogenase (Glycerol dehydrogenase, gldA, UniProt P0A9S5)

Organism: Escherichia coli K-12
EC: 1.1.1.6
Copies in the complex: 8

Function
Involved in oxidoreductase activity. Catalyzes the NAD-dependent oxidation of glycerol to dihydroxyacetone (glycerone). Allows microorganisms to utilize glycerol as a source of carbon under anaerobic conditions. In E.coli, an important role of gldA is also likely to regulate the intracellular level of dihydroxyacetone by catalyzing the reverse reaction, i.e. the conversion of dihydroxyacetone into glycerol. Possesses a broad substrate specificity, since it is also able to oxidize 1,2-propanediol and to reduce glycolaldehyde, methylglyoxal and hydroxyacetone into ethylene glycol, lactaldehyde and 1,2-propanediol, respectively.

Reactions catalysed
1-Amino-propan-2-ol + NAD <= NADH + Hydrogen Ion + Aminoacetone
Hydroxyacetone + NADH + Hydrogen Ion <=> (S)-Propane-1,2-diol + NAD